Type: synthetic organic

Targets:
1. COX-1 [PTGS1] (inhibitor, inhibition; pIC50 4.0; human; PMID 29031075)
2. COX-2 [PTGS2] (inhibitor, inhibition, selective; pIC50 6.6; human; PMID 29031075)

Ligand: compound 12a [PMID: 29031075]